Neuronal Ceroid-Lipofuscinoses
Organism: Homo sapiens
Source: DisGeNet, disease

Members (4):
1. ATP13A2, CLN3, CLN6, TPP1